Reaction: catechol [side 1] = catechol [side 2]
Mass and charge balanced. Transport between compartments.
Compounds:
- catechol (MNXM731896; chebi:18135), C6H6O2, charge 0, SMILES OC1=CC=CC=C1O

The same reaction in each source database:
- BiGG: Catechol [periplasm] = Catechol [extracellular]
- BiGG: Catechol [cytosol] = Catechol [periplasm]
- BiGG: Catechol [model boundary] = Catechol [extracellular]
- ModelSEED: Catechol [inside] = Catechol [outside]
- ModelSEED: Catechol [outside] = Catechol [inside]

Names: Catechol transport via diffusion extracellular to periplasm; Catechol transport via diffusion periplasm; EX catechol LPAREN e RPAREN; catechol transport via diffusion (extracellular to periplasm); CATECHOLtex; catechol transport via diffusion; catechol transport via diffusion ( periplasm); CATECHOLtpp

Source identifiers: BiGG CATECHOLtex, BiGG CATECHOLtpp, BiGG EX_catechol_e, ModelSEED rxn12789, ModelSEED rxn12790
MetaNetX MNXR153140
